Ligand: dalpiciclib
Type: synthetic organic, approved drug

Targets:
cyclin dependent kinase 4 [CDK4] (inhibitor, inhibition; pIC50 8.0; human)
cyclin dependent kinase 6 [CDK6] (inhibitor, inhibition; pIC50 8.2; human)